FLVCR1-DT (Homo sapiens): relations recorded in Comparative Toxicogenomics Database
Pathway Commons computed the links between genes from records about chemicals. Many just mean that two genes share a chemical or a treatment in the cited papers.

FLVCR1-DT has its expression controlled by NOG [PMID 27188386].
FLVCR1-DT is affected by aflatoxin B1 [PMID 22100608]; benzo[a]pyrene [PMID 26238291, 27901495]; cisplatin [PMID 27392435]; cyclosporin A [PMID 27989131]; dicrotophos [PMID 28302478]; dorsomorphin [PMID 27188386]; phenylmercury acetate [PMID 26272509, 27188386]; propofol [PMID 35238236]; valproic acid [PMID 25979313, 29154799].